miR-34a-5p functions as a tumor suppressor in head and neck squamous cell cancer progression by targeting Flotillin-2
miR-34a-5p functions as a tumor suppressor in head and neck squamous cell cancer progression by targeting Flotillin-2. Xiang Li, et al. Int J Biol Sci. 2021;17(15):4327-4339. PMC8579463, F8

The mechanism diagram of the relationship among miR-34a-5p, FLOT-2 and MEK/ERK1/2 pathway in head and neck squamous cell cancer (HNSCC).

Candidate Homo sapiens genes, from OCR of the figure and alias matching: FLOT2, CDH1, CDK6, CDH2, CDK4
